Activation, MAPK
Key event 2345, AOP-Wiki

Level of organisation: Molecular
Upstream events: Upregulation, growth arrest and DNA-damage-inducible beta a
Downstream events: Activation, FOXO; Accumulation, Triglyceride

Part of:
- DBDPE-induced DNA damage increase in liver leading to Non-alcoholic fatty liver disease via liver steatosis and inhibition of regeneration (AOP 591, as key event)